MNXR121288: catechol oxidase

Reaction: 2 2,6-dimethoxyphenol (MNXM34614) + O2 (MNXM735438) = coerulignone (MNXM47492) + 2 H2O (WATER)
Mass and charge balanced.
EC numbers: 1.10.3.1 (catechol oxidase); 1.10.3.2 (laccase)

The same reaction in each source database:
- MetaCyc RXN-17944: 2 2,6-dimethoxyphenol + dioxygen => 3,3',5,5'-tetramethoxydiphenoquinone + 2 H2O
- SABIO-RK 15771: O2 + 2 2,6-Dimethoxyphenol = 2 H2O + Cerulignone
- ModelSEED rxn46907: O2 + 2 2,6-Dimethoxyphenol = 2 H2O + 3,3',5,5'-tetramethoxy-1,1'-bi(cyclohexa-2,5-dien-1-ylidene)-4,4'-dione
